PIR (pirin (iron-binding nuclear protein))
Signalling relations curated in SPIKE. Organism: Homo sapiens.

Interacts with: NFIA [PMID 9079676]; SMAD9 (IP) [PMID 15231748, 16189514]; NFIX [PMID 9079676]